C4 dicarboxylate / orotate:H+ symporter (C4-dicarboxylate transport protein 1, dctA1, UniProt A6UXQ5)

Organism: Pseudomonas paraeruginosa PA7

Function
Responsible for the transport of dicarboxylates such as succinate, fumarate, and malate from the periplasm across the membrane.

Transport
L-Aspartic acid: Periplasmic Space => Cytosol; Hydrogen Ion: Periplasmic Space => Cytosol; transporter in Inner Membrane
L-Malic acid: Periplasmic Space => Cytosol; Hydrogen Ion: Periplasmic Space => Cytosol; transporter in Inner Membrane
Fumaric acid: Periplasmic Space => Cytosol; Hydrogen Ion: Periplasmic Space => Cytosol; transporter in Inner Membrane